Arsenic (part 35 of 41)
Homo sapiens, Comparative Toxicogenomics Database, MeSH D001151

- [[sodium arsenite results in increased abundance of Arsenic] co-treated with [manganese chloride results in increased abundance of Manganese]] results in increased expression of TOX mRNA (PMID 39836092)
- [sodium arsenite results in increased abundance of Arsenic] which results in increased expression of TOX mRNA (PMID 39836092)
- [sodium arsenite results in increased abundance of Arsenic] which results in increased expression of TOX4 mRNA (PMID 39836092)
- [sodium arsenite results in increased abundance of Arsenic] which results in increased expression of TP53 mRNA (PMID 39836092)
- TP53 gene mutant form results in increased susceptibility to Arsenic (PMID 23643801)
- TP53 gene polymorphism results in increased susceptibility to Arsenic (PMID 16930632)
- TP53 polymorphism affects the susceptibility to Arsenic (PMID 21982800)
- [UNG protein affects the susceptibility to Arsenic] which affects the expression of TP53 protein (PMID 34998823)
- [sodium arsenite results in increased abundance of Arsenic] which results in decreased expression of TP53BP1 mRNA (PMID 39836092)
- [[sodium arsenite results in increased abundance of Arsenic] co-treated with [manganese chloride results in increased abundance of Manganese]] results in decreased expression of TPCN2 mRNA (PMID 39836092)
- [[sodium arsenite results in increased abundance of Arsenic] co-treated with [manganese chloride results in increased abundance of Manganese]] results in increased expression of TPD52 mRNA (PMID 39836092)
- [sodium arsenite results in increased abundance of Arsenic] which results in increased expression of TPD52 mRNA (PMID 39836092)
- [[sodium arsenite results in increased abundance of Arsenic] co-treated with [manganese chloride results in increased abundance of Manganese]] results in increased expression of TPMT mRNA (PMID 39836092)
- [sodium arsenate results in increased abundance of Arsenic] which results in increased expression of TPP1 mRNA (PMID 32525701)
- [[sodium arsenite results in increased abundance of Arsenic] co-treated with [manganese chloride results in increased abundance of Manganese]] results in increased expression of TPP2 mRNA (PMID 39836092)
- [sodium arsenate results in increased abundance of Arsenic] which results in decreased expression of TPRG1 mRNA (PMID 32525701)
- [[sodium arsenite results in increased abundance of Arsenic] co-treated with [manganese chloride results in increased abundance of Manganese]] results in increased expression of TPRKB mRNA (PMID 39836092)
- [[sodium arsenite results in increased abundance of Arsenic] co-treated with [manganese chloride results in increased abundance of Manganese]] results in decreased expression of TRABD2A mRNA (PMID 39836092)
- [sodium arsenite results in increased abundance of Arsenic] which results in decreased expression of TRABD2A mRNA (PMID 39836092)
- [sodium arsenate results in increased abundance of Arsenic] which affects the expression of TRADD mRNA (PMID 32525701)
- [Arsenic co-treated with Fluorides] results in decreased expression of TRAF2 mRNA (PMID 19962721)
- [sodium arsenite results in increased abundance of Arsenic] which results in increased expression of TRAF3 mRNA (PMID 39836092)
- [sodium arsenite results in increased abundance of Arsenic] which results in increased expression of TRAF3IP1 mRNA (PMID 39836092)
- [sodium arsenite results in increased abundance of Arsenic] which results in decreased expression of TRAF3IP2 mRNA (PMID 39836092)
- [Arsenic co-treated with Fluorides] results in decreased expression of TRAF5 mRNA (PMID 19962721)
- [[sodium arsenite results in increased abundance of Arsenic] co-treated with [manganese chloride results in increased abundance of Manganese]] results in increased expression of TRAFD1 mRNA (PMID 39836092)
- [sodium arsenite results in increased abundance of Arsenic] which results in decreased expression of TRAM2 mRNA (PMID 39836092)
- [sodium arsenite results in increased abundance of Arsenic] which results in decreased expression of TRAPPC1 mRNA (PMID 39836092)
- [[sodium arsenite results in increased abundance of Arsenic] co-treated with [manganese chloride results in increased abundance of Manganese]] results in decreased expression of TRAPPC11 mRNA (PMID 39836092)
- [sodium arsenite results in increased abundance of Arsenic] which results in decreased expression of TRAPPC11 mRNA (PMID 39836092)
- [sodium arsenate results in increased abundance of Arsenic] which results in decreased expression of TRAPPC6A mRNA (PMID 32525701)
- [[sodium arsenite results in increased abundance of Arsenic] co-treated with [manganese chloride results in increased abundance of Manganese]] results in decreased expression of TRERF1 mRNA (PMID 39836092)
- [sodium arsenate results in increased abundance of Arsenic] which results in decreased expression of TREX2 mRNA (PMID 32525701)
- [sodium arsenite results in increased abundance of Arsenic] which results in increased expression of TRIB1 mRNA (PMID 39836092)
- [[sodium arsenite results in increased abundance of Arsenic] co-treated with [manganese chloride results in increased abundance of Manganese]] results in increased expression of TRIB3 mRNA (PMID 39836092)
- [sodium arsenite results in increased abundance of Arsenic] which results in increased expression of TRIB3 mRNA (PMID 39836092)
- [[sodium arsenite results in increased abundance of Arsenic] co-treated with [manganese chloride results in increased abundance of Manganese]] results in increased expression of TRIM14 mRNA (PMID 39836092)
- [sodium arsenite results in increased abundance of Arsenic] which results in increased expression of TRIM14 mRNA (PMID 39836092)
- [[sodium arsenite results in increased abundance of Arsenic] co-treated with [manganese chloride results in increased abundance of Manganese]] results in increased expression of TRIM16 mRNA (PMID 39836092)
- [sodium arsenite results in increased abundance of Arsenic] which results in increased expression of TRIM16 mRNA (PMID 39836092)
- [[sodium arsenite results in increased abundance of Arsenic] co-treated with [manganese chloride results in increased abundance of Manganese]] results in increased expression of TRIM16L mRNA (PMID 39836092)
- [sodium arsenite results in increased abundance of Arsenic] which results in increased expression of TRIM16L mRNA (PMID 39836092)
- [sodium arsenite results in increased abundance of Arsenic] which results in decreased expression of TRIM37 mRNA (PMID 39836092)
- [[sodium arsenite results in increased abundance of Arsenic] co-treated with [manganese chloride results in increased abundance of Manganese]] results in decreased expression of TRIM41 mRNA (PMID 39836092)
- [sodium arsenite results in increased abundance of Arsenic] which results in decreased expression of TRIM41 mRNA (PMID 39836092)
- [sodium arsenite results in increased abundance of Arsenic] which results in increased expression of TRIM5 mRNA (PMID 39836092)
- [[sodium arsenite results in increased abundance of Arsenic] co-treated with [manganese chloride results in increased abundance of Manganese]] results in increased expression of TRIM56 mRNA (PMID 39836092)
- [[sodium arsenite results in increased abundance of Arsenic] co-treated with [manganese chloride results in increased abundance of Manganese]] results in decreased expression of TRIM6 mRNA (PMID 39836092)
- [sodium arsenite results in increased abundance of Arsenic] which results in decreased expression of TRIM6 mRNA (PMID 39836092)
- [sodium arsenite results in increased abundance of Arsenic] which results in decreased expression of TRIP11 mRNA (PMID 39836092)
- [[sodium arsenite results in increased abundance of Arsenic] co-treated with [manganese chloride results in increased abundance of Manganese]] results in decreased expression of TRIP12 mRNA (PMID 39836092)
- [sodium arsenite results in increased abundance of Arsenic] which results in decreased expression of TRIP12 mRNA (PMID 39836092)
- [sodium arsenite results in increased abundance of Arsenic] which results in increased expression of TRMO mRNA (PMID 39836092)
- [[sodium arsenite results in increased abundance of Arsenic] co-treated with [manganese chloride results in increased abundance of Manganese]] results in increased expression of TRMT1 mRNA (PMID 39836092)
- [[sodium arsenite results in increased abundance of Arsenic] co-treated with [manganese chloride results in increased abundance of Manganese]] results in increased expression of TRMT10A mRNA (PMID 39836092)
- [[sodium arsenite results in increased abundance of Arsenic] co-treated with [manganese chloride results in increased abundance of Manganese]] results in increased expression of TRMT10C mRNA (PMID 39836092)
- [sodium arsenite results in increased abundance of Arsenic] which results in increased expression of TRMT10C mRNA (PMID 39836092)
- [[sodium arsenite results in increased abundance of Arsenic] co-treated with [manganese chloride results in increased abundance of Manganese]] results in decreased expression of TRMU mRNA (PMID 39836092)
- [[sodium arsenite results in increased abundance of Arsenic] co-treated with [manganese chloride results in increased abundance of Manganese]] results in increased expression of TRMU mRNA (PMID 39836092)
- [sodium arsenite results in increased abundance of Arsenic] which results in decreased expression of TRMU mRNA (PMID 39836092)
- [[sodium arsenite results in increased abundance of Arsenic] co-treated with [manganese chloride results in increased abundance of Manganese]] results in decreased expression of TRNAU1AP mRNA (PMID 39836092)
- [sodium arsenite results in increased abundance of Arsenic] which results in decreased expression of TRNAU1AP mRNA (PMID 39836092)
- [sodium arsenate results in increased abundance of Arsenic] which results in increased expression of TRNP1 mRNA (PMID 32525701)
- [[sodium arsenite results in increased abundance of Arsenic] co-treated with [manganese chloride results in increased abundance of Manganese]] results in increased expression of TRO mRNA (PMID 39836092)
- [sodium arsenite results in increased abundance of Arsenic] which results in increased expression of TRO mRNA (PMID 39836092)
- [[sodium arsenite results in increased abundance of Arsenic] co-treated with [manganese chloride results in increased abundance of Manganese]] results in increased expression of TRPT1 mRNA (PMID 39836092)
- [sodium arsenite results in increased abundance of Arsenic] which results in decreased expression of TRRAP mRNA (PMID 39836092)
- [[sodium arsenite results in increased abundance of Arsenic] co-treated with [manganese chloride results in increased abundance of Manganese]] results in increased expression of TRUB1 mRNA (PMID 39836092)
- [sodium arsenite results in increased abundance of Arsenic] which results in increased expression of TRUB1 mRNA (PMID 39836092)
- [sodium arsenite results in increased abundance of Arsenic] which results in decreased expression of TSFM mRNA (PMID 39836092)
- [sodium arsenite results in increased abundance of Arsenic] which results in decreased expression of TSKU mRNA (PMID 39836092)
- [[sodium arsenite results in increased abundance of Arsenic] co-treated with [manganese chloride results in increased abundance of Manganese]] results in increased expression of TSN mRNA (PMID 39836092)
- [[sodium arsenite results in increased abundance of Arsenic] co-treated with [manganese chloride results in increased abundance of Manganese]] results in increased expression of TSNAX mRNA (PMID 39836092)
- [sodium arsenite results in increased abundance of Arsenic] which results in increased expression of TSNAX mRNA (PMID 39836092)
- [sodium arsenate results in increased abundance of Arsenic] which results in decreased expression of TSPAN10 mRNA (PMID 32525701)
- [sodium arsenite results in increased abundance of Arsenic] which results in decreased expression of TSPAN17 mRNA (PMID 39836092)
- [sodium arsenite results in increased abundance of Arsenic] which results in increased expression of TSPAN18 mRNA (PMID 39836092)
- [sodium arsenite results in increased abundance of Arsenic] which results in decreased expression of TSPAN31 mRNA (PMID 39836092)
- [[sodium arsenite results in increased abundance of Arsenic] co-treated with [manganese chloride results in increased abundance of Manganese]] results in decreased expression of TSPAN4 mRNA (PMID 39836092)
- [sodium arsenite results in increased abundance of Arsenic] which results in decreased expression of TSPAN4 mRNA (PMID 39836092)
- [sodium arsenite results in increased abundance of Arsenic] which results in decreased expression of TSPAN5 mRNA (PMID 39836092)
- [sodium arsenite results in increased abundance of Arsenic] which results in increased expression of TSPYL2 mRNA (PMID 39836092)
- [[sodium arsenite results in increased abundance of Arsenic] co-treated with [manganese chloride results in increased abundance of Manganese]] results in increased expression of TSPYL4 mRNA (PMID 39836092)
- [sodium arsenite results in increased abundance of Arsenic] which results in increased expression of TSPYL4 mRNA (PMID 39836092)
- [sodium arsenate results in increased abundance of Arsenic] which results in decreased expression of TSPYL5 mRNA (PMID 32525701)
- TSPYL5 mRNA results in decreased susceptibility to Arsenic (PMID 17976673)
- [[sodium arsenite results in increased abundance of Arsenic] co-treated with [manganese chloride results in increased abundance of Manganese]] results in increased expression of TSR2 mRNA (PMID 39836092)
- [sodium arsenite results in increased abundance of Arsenic] which results in increased expression of TSR2 mRNA (PMID 39836092)
- [[sodium arsenite results in increased abundance of Arsenic] co-treated with [manganese chloride results in increased abundance of Manganese]] results in increased expression of TTC1 mRNA (PMID 39836092)
- [sodium arsenite results in increased abundance of Arsenic] which results in increased expression of TTC1 mRNA (PMID 39836092)
- [[sodium arsenite results in increased abundance of Arsenic] co-treated with [manganese chloride results in increased abundance of Manganese]] results in decreased expression of TTC12 mRNA (PMID 39836092)
- [sodium arsenite results in increased abundance of Arsenic] which results in decreased expression of TTC12 mRNA (PMID 39836092)
- [[sodium arsenite results in increased abundance of Arsenic] co-treated with [manganese chloride results in increased abundance of Manganese]] results in decreased expression of TTC13 mRNA (PMID 39836092)
- [sodium arsenite results in increased abundance of Arsenic] which results in increased expression of TTC14 mRNA (PMID 39836092)
- [sodium arsenite results in increased abundance of Arsenic] which results in increased expression of TTC21B mRNA (PMID 39836092)
- [[sodium arsenite results in increased abundance of Arsenic] co-treated with [manganese chloride results in increased abundance of Manganese]] results in decreased expression of TTC3 mRNA (PMID 39836092)
- [[sodium arsenite results in increased abundance of Arsenic] co-treated with [manganese chloride results in increased abundance of Manganese]] results in decreased expression of TTC31 mRNA (PMID 39836092)
- [sodium arsenite results in increased abundance of Arsenic] which results in decreased expression of TTC31 mRNA (PMID 39836092)
- [[sodium arsenite results in increased abundance of Arsenic] co-treated with [manganese chloride results in increased abundance of Manganese]] results in increased expression of TTC33 mRNA (PMID 39836092)
- [sodium arsenite results in increased abundance of Arsenic] which results in increased expression of TTC33 mRNA (PMID 39836092)
- [sodium arsenate results in increased abundance of Arsenic] which results in decreased expression of TTC39B mRNA (PMID 32525701)
- [sodium arsenite results in increased abundance of Arsenic] which results in increased expression of TTC39C mRNA (PMID 39836092)
- [[sodium arsenite results in increased abundance of Arsenic] co-treated with [manganese chloride results in increased abundance of Manganese]] results in increased expression of TTC9C mRNA (PMID 39836092)
- [sodium arsenite results in increased abundance of Arsenic] which results in increased expression of TTC9C mRNA (PMID 39836092)
- [[sodium arsenite results in increased abundance of Arsenic] co-treated with [manganese chloride results in increased abundance of Manganese]] results in increased expression of TTLL11 mRNA (PMID 39836092)
- [sodium arsenite results in increased abundance of Arsenic] which results in increased expression of TTLL11 mRNA (PMID 39836092)
- [[sodium arsenite results in increased abundance of Arsenic] co-treated with [manganese chloride results in increased abundance of Manganese]] results in increased expression of TTLL12 mRNA (PMID 39836092)
- [sodium arsenite results in increased abundance of Arsenic] which results in increased expression of TTLL12 mRNA (PMID 39836092)
- [sodium arsenite results in increased abundance of Arsenic] which results in decreased expression of TTLL5 mRNA (PMID 39836092)
- [[sodium arsenite results in increased abundance of Arsenic] co-treated with [manganese chloride results in increased abundance of Manganese]] results in decreased expression of TTYH3 mRNA (PMID 39836092)
- [sodium arsenite results in increased abundance of Arsenic] which results in decreased expression of TTYH3 mRNA (PMID 39836092)
- [sodium arsenite results in increased abundance of Arsenic] which results in increased expression of TUBA3E mRNA (PMID 39836092)
- Arsenic binds to and results in decreased activity of TUBB protein (PMID 17499915)
- [Arsenic binds to TUBB protein] inhibits the reaction [TUBB protein binds to TUBB protein] (PMID 17499915)
- TUBB2A mRNA results in increased susceptibility to Arsenic (PMID 17976673)
- [sodium arsenite results in increased abundance of Arsenic] which results in decreased expression of TUBB2B mRNA (PMID 39836092)
- [sodium arsenite results in increased abundance of Arsenic] which results in increased expression of TUBB8 mRNA (PMID 39836092)
- [[sodium arsenite results in increased abundance of Arsenic] co-treated with [manganese chloride results in increased abundance of Manganese]] results in decreased expression of TUBD1 mRNA (PMID 39836092)
- [sodium arsenite results in increased abundance of Arsenic] which results in decreased expression of TUBD1 mRNA (PMID 39836092)
- [[sodium arsenite results in increased abundance of Arsenic] co-treated with [manganese chloride results in increased abundance of Manganese]] results in decreased expression of TUBG1 mRNA (PMID 39836092)
- [sodium arsenite results in increased abundance of Arsenic] which results in decreased expression of TUBG1 mRNA (PMID 39836092)
- [sodium arsenite results in increased abundance of Arsenic] which results in decreased expression of TUBG2 mRNA (PMID 39836092)
- [sodium arsenite results in increased abundance of Arsenic] which results in decreased expression of TUBGCP4 mRNA (PMID 39836092)
- [[sodium arsenite results in increased abundance of Arsenic] co-treated with [manganese chloride results in increased abundance of Manganese]] results in decreased expression of TUBGCP5 mRNA (PMID 39836092)
- [sodium arsenite results in increased abundance of Arsenic] which results in decreased expression of TUBGCP5 mRNA (PMID 39836092)
- [[sodium arsenite results in increased abundance of Arsenic] co-treated with [manganese chloride results in increased abundance of Manganese]] results in increased expression of TUFT1 mRNA (PMID 39836092)
- [sodium arsenite results in increased abundance of Arsenic] which results in increased expression of TUG1 mRNA (PMID 37864286)
- [sodium arsenite results in increased abundance of Arsenic] which results in increased expression of TUG1 protein (PMID 37864286)
- TUG1 affects the susceptibility to [sodium arsenite results in increased abundance of Arsenic] (PMID 37864286)
- [[sodium arsenite results in increased abundance of Arsenic] co-treated with [manganese chloride results in increased abundance of Manganese]] results in decreased expression of TULP3 mRNA (PMID 39836092)
- [sodium arsenite results in increased abundance of Arsenic] which results in decreased expression of TULP3 mRNA (PMID 39836092)
- [[sodium arsenite results in increased abundance of Arsenic] co-treated with [manganese chloride results in increased abundance of Manganese]] results in decreased expression of TUT4 mRNA (PMID 39836092)
- [sodium arsenite results in increased abundance of Arsenic] which results in decreased expression of TUT4 mRNA (PMID 39836092)
- [sodium arsenite results in increased abundance of Arsenic] which results in decreased expression of TWF2 mRNA (PMID 39836092)
- 2-(4-morpholinyl)-8-phenyl-4H-1-benzopyran-4-one inhibits the reaction [[sodium arsenite results in increased abundance of Arsenic] which results in increased expression of TWIST1 mRNA] (PMID 39818140)
- 2-(4-morpholinyl)-8-phenyl-4H-1-benzopyran-4-one inhibits the reaction [[sodium arsenite results in increased abundance of Arsenic] which results in increased expression of TWIST1 protein] (PMID 33396024, 39818140)
- [Arsenic co-treated with Estradiol] results in decreased expression of TWIST1 mRNA (PMID 33047385)
- Lapatinib inhibits the reaction [[sodium arsenite results in increased abundance of Arsenic] which results in increased expression of TWIST1 mRNA] (PMID 33396024)
- Lapatinib inhibits the reaction [[sodium arsenite results in increased abundance of Arsenic] which results in increased expression of TWIST1 protein] (PMID 33396024)
- LY 290042 inhibits the reaction [[sodium arsenite results in increased abundance of Arsenic] which results in increased expression of TWIST1 mRNA] (PMID 33396024)
- reparixin inhibits the reaction [[sodium arsenite results in increased abundance of Arsenic] which results in increased expression of TWIST1 protein] (PMID 33396024)
- SB 203580 inhibits the reaction [[sodium arsenite results in increased abundance of Arsenic] which results in increased expression of TWIST1 mRNA] (PMID 33396024)
- SB 203580 inhibits the reaction [[sodium arsenite results in increased abundance of Arsenic] which results in increased expression of TWIST1 protein] (PMID 33396024)
- [[sodium arsenite results in increased abundance of Arsenic] co-treated with [manganese chloride results in increased abundance of Manganese]] results in decreased expression of TWIST1 mRNA (PMID 39836092)
- [sodium arsenite results in increased abundance of Arsenic] which affects the expression of TWIST1 protein (PMID 32645460)
- [sodium arsenite results in increased abundance of Arsenic] which results in increased expression of TWIST1 mRNA (PMID 32645460, 33396024, 39818140)
- [sodium arsenite results in increased abundance of Arsenic] which results in increased expression of TWIST1 protein (PMID 33396024, 39818140)
- stattic inhibits the reaction [[sodium arsenite results in increased abundance of Arsenic] which results in increased expression of TWIST1 mRNA] (PMID 33396024)
- stattic inhibits the reaction [[sodium arsenite results in increased abundance of Arsenic] which results in increased expression of TWIST1 protein] (PMID 33396024)
- TWIST1 protein results in decreased susceptibility to Arsenic (PMID 19806464)
- U 0126 inhibits the reaction [[sodium arsenite results in increased abundance of Arsenic] which results in increased expression of TWIST1 mRNA] (PMID 33396024)
- U 0126 inhibits the reaction [[sodium arsenite results in increased abundance of Arsenic] which results in increased expression of TWIST1 protein] (PMID 33396024)
- [[sodium arsenite results in increased abundance of Arsenic] co-treated with [manganese chloride results in increased abundance of Manganese]] results in increased expression of TXLNG mRNA (PMID 39836092)
- [sodium arsenite results in increased abundance of Arsenic] which results in increased expression of TXLNG mRNA (PMID 39836092)
- [[sodium arsenite results in increased abundance of Arsenic] co-treated with [manganese chloride results in increased abundance of Manganese]] results in increased expression of TXN mRNA (PMID 39836092)
- [sodium arsenite results in increased abundance of Arsenic] which results in increased expression of TXN mRNA (PMID 39836092)
- TXN gene SNP affects the susceptibility to Arsenic (PMID 29751399)
- [TXN gene SNP affects the susceptibility to Arsenic] which affects the abundance of Arsenicals (PMID 29751399)
- [[sodium arsenite results in increased abundance of Arsenic] co-treated with [manganese chloride results in increased abundance of Manganese]] results in increased expression of TXNDC15 mRNA (PMID 39836092)
- [sodium arsenite results in increased abundance of Arsenic] which results in increased expression of TXNDC15 mRNA (PMID 39836092)
- [sodium arsenite results in increased abundance of Arsenic] which results in increased expression of TXNDC5 mRNA (PMID 39836092)
- [[sodium arsenite results in increased abundance of Arsenic] co-treated with [manganese chloride results in increased abundance of Manganese]] results in increased expression of TXNDC9 mRNA (PMID 39836092)
- [sodium arsenite results in increased abundance of Arsenic] which results in increased expression of TXNDC9 mRNA (PMID 39836092)
- [sodium arsenite results in increased abundance of Arsenic] which results in decreased expression of TXNIP mRNA (PMID 39836092)
- [[sodium arsenite results in increased abundance of Arsenic] co-treated with [manganese chloride results in increased abundance of Manganese]] results in increased expression of TXNL1 mRNA (PMID 39836092)
- [sodium arsenite results in increased abundance of Arsenic] which results in increased expression of TXNL1 mRNA (PMID 39836092)
- [sodium arsenate results in increased abundance of Arsenic] which results in increased expression of TXNRD1 mRNA (PMID 32525701)
- [[sodium arsenite results in increased abundance of Arsenic] co-treated with [manganese chloride results in increased abundance of Manganese]] results in increased expression of TXNRD1 mRNA (PMID 39836092)
- [sodium arsenite results in increased abundance of Arsenic] which results in increased expression of TXNRD1 mRNA (PMID 39836092)
- [sodium arsenite results in increased abundance of Arsenic] which results in decreased expression of TYK2 mRNA (PMID 39836092)
- [[sodium arsenite results in increased abundance of Arsenic] co-treated with [manganese chloride results in increased abundance of Manganese]] results in decreased expression of TYMS mRNA (PMID 39836092)
- [sodium arsenite results in increased abundance of Arsenic] which results in increased expression of TYW3 mRNA (PMID 39836092)
- [[sodium arsenite results in increased abundance of Arsenic] co-treated with [manganese chloride results in increased abundance of Manganese]] results in increased expression of TYW5 mRNA (PMID 39836092)
- [[sodium arsenite results in increased abundance of Arsenic] co-treated with [manganese chloride results in increased abundance of Manganese]] results in decreased expression of UACA mRNA (PMID 39836092)
- [sodium arsenite results in increased abundance of Arsenic] which results in decreased expression of UACA mRNA (PMID 39836092)
- [sodium arsenate results in increased abundance of Arsenic] which results in increased expression of UAP1 mRNA (PMID 32525701)
- [arsenic trichloride results in increased abundance of Arsenic] which results in decreased expression of UBA52 mRNA (PMID 35809665)
- [sodium arsenate results in increased abundance of Arsenic] which results in increased expression of UBA6 mRNA (PMID 32525701)
- [[sodium arsenite results in increased abundance of Arsenic] co-treated with [manganese chloride results in increased abundance of Manganese]] results in increased expression of UBA6 mRNA (PMID 39836092)
- [sodium arsenite results in increased abundance of Arsenic] which results in increased expression of UBA6 mRNA (PMID 39836092)
- [sodium arsenite results in increased abundance of Arsenic] which results in decreased expression of UBAC1 mRNA (PMID 39836092)
- [sodium arsenite results in increased abundance of Arsenic] which results in increased expression of UBAC2 mRNA (PMID 39836092)
- [[sodium arsenite results in increased abundance of Arsenic] co-treated with [manganese chloride results in increased abundance of Manganese]] results in increased expression of UBALD2 mRNA (PMID 39836092)
- [sodium arsenite results in increased abundance of Arsenic] which results in increased expression of UBALD2 mRNA (PMID 39836092)
- [[sodium arsenite results in increased abundance of Arsenic] co-treated with [manganese chloride results in increased abundance of Manganese]] results in increased expression of UBASH3B mRNA (PMID 39836092)
- [sodium arsenite results in increased abundance of Arsenic] which results in increased expression of UBASH3B mRNA (PMID 39836092)
- [Copper co-treated with [arsenic trichloride results in increased abundance of Arsenic]] results in increased expression of UBC mRNA (PMID 35809665)
- [sodium arsenate results in increased abundance of Arsenic] which results in increased expression of UBC mRNA (PMID 32525701)
- [sodium arsenite results in increased abundance of Arsenic] which results in increased expression of UBE2C mRNA (PMID 39836092)
- [sodium arsenate results in increased abundance of Arsenic] which results in increased expression of UBE2D3 mRNA (PMID 32525701)
- [sodium arsenite results in increased abundance of Arsenic] which results in increased expression of UBE2E2 mRNA (PMID 39836092)
- [arsenic trichloride results in increased abundance of Arsenic] which results in increased expression of UBE2G2 protein (PMID 35625704)
- [[sodium arsenite results in increased abundance of Arsenic] co-treated with [manganese chloride results in increased abundance of Manganese]] results in increased expression of UBE2L6 mRNA (PMID 39836092)
